Reaction: CMP (MNXM1103302) + a ganglioside GQ1c (d18:1(4E)) (MNXM9260) = CMP-N-acetyl-beta-neuraminate (MNXM1103953) + a ganglioside GT1c (d18:1(4E)) (MNXM9302)
Not balanced or not checked.

The same reaction in each source database:
- BiGG: H+ + CMP C9H12N3O8P + GQ1c = CMP-N-acetylneuraminate + GT1c
- MetaCyc: CMP-N-acetyl-beta-neuraminate + a ganglioside GT1c => a ganglioside GQ1c + CMP + H+
- Rhea: a ganglioside GT1c (d18:1(4E)) + CMP-N-acetyl-beta-neuraminate = a ganglioside GQ1c (d18:1(4E)) + CMP + H(+)
- ModelSEED: CMP-N-acetylneuraminate + GT1c = CMP + GQ1c
- ModelSEED: CMP-N-acetylneuraminate + Ganglioside-GT1c = CMP + H+ + Ganglioside-GQ1c

Names: Alpha-N-acetylgalactosaminide alpha-2,6-sialyltransferase 2; beta-D-galactosyl-(1->3)-N-acetyl-beta-D-galactosaminide alpha-2,3-sialyltransferase
EC numbers: 2.4.3.2 (beta-D-galactosyl-(1->3)-N-acetyl-beta-D-galactosaminide alpha-2,3-sialyltransferase); 2.4.99.2 (Transferred entry: 2.4.3.2)
Source identifiers: BiGG ST6GALNAC27_cho, MetaCyc RXN-18296, Rhea 47588, ModelSEED rxn39553, ModelSEED rxn47939
MetaNetX MNXR189874
